# Trehalose
KEGG glycan G00293
Also called: (Glc)2

## Properties
* Mass: 342.3
* Composition: (Glc)2

## Reactions
* Trehalose + Orthophosphate <=> D-Glucose + beta-D-Glucose 1-phosphate (R06053, EC 2.4.1.64)
* Trehalose + H2O <=> 2 D-Glucose (R06103, EC 3.2.1.28)
* Maltose <=> Trehalose (R06218, EC 5.4.99.16)
* Trehalose 6-phosphate + H2O <=> Trehalose + Orthophosphate (R06228, EC 3.1.3.12)
* Trehalose + Protein N(pi)-phospho-L-histidine <=> Trehalose 6-phosphate + Protein histidine (R06229, EC 2.7.1.201)

## Comment
* Same as: C01083

## Cross-references
* CCSD
* :
* 184
* 300
* 4072
* 5135
* 5137
* 23560
* 28305
* 28308
* 32273
* 32474
* 32513
* 32627
* 33812
* 34478
* 35169
* 35211
* 39695
* 41652
* 42094
* 42096
* 42097
* 43273
* 44465
* 44602
* 46935
* 46936
* 46937
* 46948
* 47532
* 47917
* 48107
* 48397
* 48489
* 48498
* 49400
* 49401
* 49699
